Pathway figure: Ber-mediated mitohormesis signaling
Paper: The mitohormetic response as part of the cytoprotection mechanism of berberine. Xiaofei Zhu, et al. Mol Med. 2020;26:10. PMC6979287, F1

Caption: Overview of Ber-mediated mitohormesis signaling. Ber mainly accumulated in the mitochondria after entering cells through organic cation transporter (OTC1/2) or passive diffusion. In mitochondria, Ber could target enzymes and other proteins associated with the electron transfer chain or mtDNA to disrupt energy homeostasis and induce translation stress. This can induce mitohormetic response via (1) ROS-mediated redox pathway, (2) AMP/ATP-induced AMPK pathway, (3) NAD+/NADH-mediated Sirtuins pathway (i.e., SIRT1), and (4) UPRmt pathway to regulate and maintain mitochondria homeostasis for the ability of cells to adapt to adverse circumstances
